Pathway figure: A model of Linker of Nucleoskeleton and Cytoskeleton (LINC) complex-mediated inside-out and outside-in signaling pathways
Paper: Signal Transduction across the Nuclear Envelope: Role of the LINC Complex in Bidirectional Signaling. Miki Hieda. Cells. 2019 Feb;8(2):124. PMC6406650, F1

Caption: A model of Linker of Nucleoskeleton and Cytoskeleton (LINC) complex-mediated inside-out and outside-in signaling pathways. An enormous number of signaling pathways are integrated within cells. Outside-in signaling pathways, which originate within the cytoplasm or extracellular environment and terminate within the nucleus, can be roughly categorized into two groups. In the first pathway, mechanical stimuli are directly transferred to the nucleus via the LINC complex. The second pathway utilizes transcription factors such as Yes-associated protein (YAP) and megakaryoblastic leukemia 1 (MKL1) that shuttle between the cytoplasm and the nucleus through the nuclear pore complex (NPC). More importantly, the nucleus also plays a role as an information submission source. Inside-out signaling results in the transfer of signals from the nucleoplasm to the cytoplasm across the nuclear envelope (NE). SUN domain: Sad1/UNC-84.
